Curated chemical-gene interactions, Comparative Toxicogenomics Database
Organism: Rattus norvegicus

Interactions in context:
- the compound binds to and results in increased activity of DRD2 protein (PMID 10728880)

Compound: CGS 15855A (MeSH C051347)
